A compound

Properties:
  Formula: C13H12O8
  Exact mass: 296.0532
  Mol weight: 296.23

The compound described above: Phaseolic acid
KEGG compound C10483

Cross-references:
  CAS: 53755-04-7
  PubChem: 12666
  KNApSAcK: C00002765
  NIKKAJI: J10.874J
